A pathway in Homo sapiens.

How the pathway is wired (the order is not curated; it follows the arrows of the diagram):
1. FAM168B -| Neuronal axonal outgrowth (dashed line; Mouse brain was used; PMID 20716133)
2. FAM168B -| CCDC42:GTP complex (dashed line; Mouse brain was used; PMID 20716133)
3. FAM168B -| STAT3 (dashed line; Mouse brain was used; PMID 20716133)
4. FAM168B stimulates CDC27 (dashed line; Mouse and rat brains were used; PMID 20716133, 22771904)
5. FAM168B stimulates STMN2 (dashed line; Mouse brain was used; PMID 20716133)
6. ARHGEF4 binds APC (Canine and mouse cell lines were used; PMID 10947987, 12598901)
7. APC -> [Regulation of actin cytoskeleton]
8. AMER3 drives transcription or translation of AMER3
9. AMER3 binds PtdIns(4,5)P2 (dashed line; Mouse cell lines were used; PMID 24251807)
10. PtdIns(4,5)P2 stimulates [Canonical Wnt signaling] (dashed line; PMID 24251807)
11. GPR148 -> Orphan receptor (PMID 15688318)
12. RHOA:GDP complex => RHOA:GTP complex (catalysed by ARHGEF4; PMID 10947987, 11058585, 12221096)
13. cell -> Recycling endosome
14. Recycling endosome -> AG (catalysed by PLEKHB2; PMID 21911378, 22281740, 29093443)
15. RAC1:GDP complex => RAC1:GTP complex (catalysed by ARHGEF4; PMID 10947987, 14512443)
16. CCDC42:GDP complex => CCDC42:GTP complex (catalysed by ARHGEF4; PMID 15023524, 17145773, 17599059, 12547822)
17. POTEE stimulates [mTORC2] (dashed line; PMID 30420269)
18. TUBA3D binds tubulin (PMID 29051577)
19. CCDC74A -> Exact function unknown
20. MZT2A -> [Mitotic G2-G2/M phases] (Xenopus laevis egg extract was used; PMID 11956313, 23921553)
21. MZT2A -> [Mitotic prometaphase] (Xenopus laevis egg extract was used; PMID 11956313, 23921553)

Also drawn, without a connecting line: LINC01120; MIR4784; LINC01087

Members (19): LINC01120, MIR4784, LINC01087, RAC1, CDC27, CCDC42, POTEE, STAT3, ARHGEF4, GPR148, CCDC74A, PLEKHB2, STMN2, APC, AMER3, MZT2A, RHOA, FAM168B, TUBA3D

Compounds: GDP, PtdIns(4,5)P2, GTP

This is the pathway: 2q21.1 copy number variation syndrome
Organism: Homo sapiens. WikiPathways WP5223.
Classified as: disease pathway; chromosomal duplication syndrome; chromosomal deletion syndrome

The 2q21.1 copy number variation syndrome can result in the loss of up to 9 protein-coding genes. Deletions and duplications in 2q21.1 were reported to be connected to intellectual disability, hyperactivity, and aggressive behavior (DOI: 10.1002/mgg3.1135,DOI: 10.1002/ajmg.a.36357). The clinical picture was explained by alterations in five genes important for neurological development, namely GPR148, FAM123C, ARHGEF4, FAM168B and PLEKHB2 (DOI: 10.1002/ajmg.a.36357,DOI: 10.1093/hmg/dds166). Analogically, changes in tubulin genes in 2q21.1 were linked to Motor Timing in ADHD (DOI: 10.1016/j.ajhg.2008.06.006). For this rare disorder, two different genomic locations are known according to Kirov et al. 2014 and literature cited there and Gimelli et al. 2014 with a larger deletion.

Linked pathways: Mitotic G2-G2/M phases; Canonical Wnt signaling; mTORC2; Regulation of actin cytoskeleton; Mitotic prometaphase
Diagram labels: chr2: 131,930,677; chr2:131,481,308; Legend; Gene or gene product; Metabolite; MicroRNA or other RNA gene; Pseudogene; Pathway; Binding; Conversion; Stimulation of enzyme or gene leading to its activation or expression; Catalysis of compound by enzyme; Inhibition of function or process; Transcription-translation of gene; chr2:131,930,677; Unclear interaction mechanism or unclear intermediates; Translocation
References:
- Kawasaki Y et al. (2007) Identification and characterization of Asef2, a guanine-nucleotide exchange factor specific for Rac1 and Cdc42. Oncogene. PMID 17599059
- Kirov G et al. (2014) The penetrance of copy number variations for schizophrenia and developmental delay. Biol Psychiatry. PMID 23992924
- Guo X et al. (2003) A Rac/Cdc42-specific exchange factor, GEFT, induces cell proliferation, transformation, and migration. J Biol Chem. PMID 12547822
- Niu J et al. (2003) G Protein betagamma subunits stimulate p114RhoGEF, a guanine nucleotide exchange factor for RhoA and Rac1: regulation of cell shape and reactive oxygen species production. Circ Res. PMID 14512443
- Brauburger K et al. (2014) Adenomatous polyposis coli (APC) membrane recruitment 3, a member of the APC membrane recruitment family of APC-binding proteins, is a positive regulator of Wnt-β-catenin signalling. FEBS J. PMID 24251807
- Mishra M et al. . PMID 20716133
- Mavrakis KJ et al. (2004) DEF6, a novel PH-DH-like domain protein, is an upstream activator of the Rho GTPases Rac1, Cdc42, and RhoA. Exp Cell Res. PMID 15023524
- Okazaki S et al. (2012) Structural basis of the strict phospholipid binding specificity of the pleckstrin homology domain of human evectin-2. Acta Crystallogr D Biol Crystallogr. PMID 22281740
- Mishra M et al. (2011) The novel protein MANI modulates neurogenesis and neurite-cone growth. J Cell Mol Med. PMID 20716133
- Haren L et al. (2002) Direct binding of NuMA to tubulin is mediated by a novel sequence motif in the tail domain that bundles and stabilizes microtubules. J Cell Sci. PMID 11956313
- van Horck FP et al. (2001) Characterization of p190RhoGEF, a RhoA-specific guanine nucleotide exchange factor that interacts with microtubules. J Biol Chem. PMID 11058585
- Matsudaira T et al. (2017) Endosomal phosphatidylserine is critical for the YAP signalling pathway in proliferating cells. Nat Commun. PMID 29093443
- Vekariya U et al. (2019) Identification of MΦ specific POTEE expression: Its role in mTORC2 activation via protein-protein interaction in TAMs. Cell Immunol. PMID 30420269
- Kotak S et al. (2013) NuMA phosphorylation by CDK1 couples mitotic progression with cortical dynein function. EMBO J. PMID 23921553
- Gimelli S et al. (2014) Recurrent microdeletion 2q21.1: report on a new patient with neurological disorders. Am J Med Genet A. PMID 24591035
- Hamann MJ et al. (2007) Asef2 functions as a Cdc42 exchange factor and is stimulated by the release of an autoinhibitory module from a concealed C-terminal activation element. Mol Cell Biol. PMID 17145773
- Arthur WT et al. . PMID 12221096
- Kawasaki Y et al. (2003) Mutated APC and Asef are involved in the migration of colorectal tumour cells. Nat Cell Biol. PMID 12598901
- Uchida Y et al. (2011) Intracellular phosphatidylserine is essential for retrograde membrane traffic through endosomes. Proc Natl Acad Sci U S A. PMID 21911378
- Mishra M et al. (2012) Characterizing the neurite outgrowth inhibitory effect of Mani. FEBS Lett. PMID 22771904
- Hao XD et al. (2017) De novo mutations of TUBA3D are associated with keratoconus. Sci Rep. PMID 29051577
- Kawasaki Y et al. (2000) Asef, a link between the tumor suppressor APC and G-protein signaling. Science. PMID 10947987
- Parmigiani RB et al. (2004) A novel human G protein-coupled receptor is over-expressed in prostate cancer. Genet Mol Res. PMID 15688318